Pathway: Calvin cycle
Organism: Oryza sativa subsp. japonica (Rice)

Class: Carbohydrate biosynthesis

Member: Fructose-1,6-bisphosphatase, chloroplastic, gene Os03g0267300, UniProt O64422, EC 3.1.3.11
  beta-D-fructose 1,6-bisphosphate + H2O = beta-D-fructose 6-phosphate + phosphate [RHEA:11064]
  Cofactors: Mg(2+)
  Location: Plastid, chloroplast stroma
  Evidence for the pathway: curator inference
Member: Ribulose-phosphate 3-epimerase, chloroplastic, gene RPE (Os03g0169100), UniProt Q9ZTP5, EC 5.1.3.1
  D-ribulose 5-phosphate = D-xylulose 5-phosphate [RHEA:13677]
  Cofactors: Co(2+), Fe(2+), Mn(2+), Zn(2+)
  Location: Plastid, chloroplast thylakoid membrane
  Evidence for the pathway: by similarity
